A drug

## Properties
* Formula: C8H15N3O7
* Exact mass: 265.0910
* Mol weight: 265.22

## Efficacy
* Antineoplastic, Alkylating agent

## Diseases
* Islet cell carcinoma of the pancreas

## Targets
* DNA

## Class
* Antineoplastic
* DG01677  Alkylating agent
* DG01724  Nitrosourea

The drug described above: Streptozocin (JAN/USAN/INN)
KEGG drug D05932
Also called: Streptozotocin; Zanosar (TN)

## Classification
* Anatomical Therapeutic Chemical (ATC) classification > L ANTINEOPLASTIC AND IMMUNOMODULATING AGENTS > L01 ANTINEOPLASTIC AGENTS > L01A ALKYLATING AGENTS > L01AD Nitrosoureas > L01AD04 Streptozocin
* USP drug classification > Antineoplastics > Alkylating Agents > Nitrosoureas > Streptozocin
* Therapeutic category of drugs in Japan > 4  Agents affecting cellular function > 42  Antineoplastics > 421  Alkylating agents > 4219  Others
* Drug groups > Antineoplastic > DG01677  Alkylating agent > DG01724  Nitrosourea
* New drug approvals in Japan [br08318.html] > Drugs with new active ingredients

## Comment
* Same as: C07313
* Therapeutic category: 4219
* ATC code: L01AD04
* Product: D05932<JP>

## Cross-references
* CAS: 18883-66-4
* PubChem: 47207590
* ChEBI: 9288
* LigandBox: D05932
* J-GLOBAL: J2.751K
